Subunit: LRRFIP1
Organism: Homo sapiens

Complexes listed under this subunit:
- LRRFIP1 x4 [PDB; PDB:4h22]